DTX3L: innate immunity interactions
Curated in InnateDB. Organism: Homo sapiens.

DTX3L interacts with ELAVL1 (physical association; DTX3L rna). anti bait coimmunoprecipitation, epithelial cell, cervical cancer cell line, PMID 19322201